Organism: Mus musculus

Receptors in cell-cell communication lists:
1. Fzd1 (Frizzled-1): listed by Baccin 2020, Cain 2020, ConnectomeDB2025, LIANA mouse consensus, OmniPath ligrecextra, Skelly 2018; inferred from the human pair; ecm ligand; curators' verdict: correct; PMID 19188438
2. Fzd10 (Frizzled-10): listed by Baccin 2020, Cain 2020, ConnectomeDB2025, LIANA mouse consensus, OmniPath ligrecextra, Skelly 2018; inferred from the human pair; ecm ligand; curators' verdict: not expressed; PMID 19188438
3. Fzd3 (Frizzled-3): listed by Baccin 2020, Cain 2020, ConnectomeDB2025, LIANA mouse consensus, OmniPath ligrecextra, Skelly 2018; inferred from the human pair; ecm ligand; curators' verdict: not expressed; PMID 19188438
4. Fzd4 (Frizzled-4): listed by Baccin 2020, Cain 2020, ConnectomeDB2025, LIANA mouse consensus, OmniPath ligrecextra, Skelly 2018; inferred from the human pair; ecm ligand; curators' verdict: correct; PMID 19188438
5. Fzd7 (Frizzled-7): listed by Baccin 2020, Cain 2020, ConnectomeDB2025, LIANA mouse consensus, OmniPath ligrecextra, Skelly 2018; inferred from the human pair; ecm ligand; curators' verdict: correct; PMID 19188438

Ligand: Myoc
Protein name: Myocilin